Genetic Variants Associated with Elevated Plasma Ceramides in Individuals with Metabolic Syndrome
Genetic Variants Associated with Elevated Plasma Ceramides in Individuals with Metabolic Syndrome. Sanghoo Lee, et al. Genes (Basel). 2022 Aug;13(8):1497. PMC9407997, F2

Genes associated with ceramide biosynthesis pathway. Loci in bold are those with variants identified in our study.

Possible Homo sapiens genes, matched automatically to the figure's text: SMPD2, SGMS2, SGMS1, SPTLC2, SPTLC3, CERS3, CERS2, CERS4, CERS5, ACER2, ASAH2
